RIA1 (SGD:S000005107)
GO-CAM causal activity model. Organism: Saccharomyces cerevisiae S288C.

Annotated activities:
- RIA1 has GTPase activity [direct assay: PMID 11779510]
- RIA1 acts in cytosolic ribosome assembly [mutant phenotype: PMID 11779510]
Other statements:
- RIA1 (located in cytoplasm) [direct assay: PMID 11779510]
- RIA1 (located in cytosol) [high throughput direct assay: PMID 26928762]